One subsystem of OptFlux repository model AraGEM, a genome-scale metabolic model of Arabidopsis thaliana: 1 reaction.

1. Bc15
   L-Leucyl-tRNA(Leu)_c [cytosol] → L-Leucine_biomass [biomass] + tRNA(Leu)_c [cytosol]

Subsystem: Leucine drain